A glycan

Properties:
Composition: (GlcN)1 (Man)5 (EtN)1 (P)1 (protein)1 (Cer)1 (Ino-P)1

Pathways:
Glycosylphosphatidylinositol (GPI)-anchor biosynthesis (map00563)
Metabolic pathways (map01100)

This glycan is (GlcN)1 (Man)5 (EtN)1 (P)1 (protein)1 (Cer)1 (Ino-P)1.
KEGG glycan G13357

References:
Kruger AT et al. Aspergillus fumigatus Cap59-like protein A is involved in alpha1,3-mannosylation of  GPI-anchors. Glycobiology 26:30-8 (2016) PMID:26369907
